GPATCH4: innate immunity interactions
Curated in InnateDB. Organism: Homo sapiens.

RNF2 (RING1B) physically associates with GPATCH4 (physical association). coimmunoprecipitation, epithelial cell, prostate gland, PMID 24457600